EC 2.1.1.56: mRNA (guanine-N7)-methyltransferase (BRENDA) (part 1 of 4)
MetaCyc pathways: mRNA capping I

Protein:
- Vaccinia virus, Avian orthoavulavirus 1, Homo sapiens, Saccharomyces cerevisiae, Trypanosoma brucei, Dengue virus, Wesselsbron virus, West Nile virus, Severe acute respiratory syndrome-related coronavirus, vesicular stomatitis virus, Murine hepatitis virus, Sudan ebolavirus [Pugh 1982, Martin 1975b, Ensinger 1975, Cong 1992, Higman 1992, Pugh 1977, Goswami 1982, Guo 1990, Higman 1994, Mao 1994, Tsukamoto 1998, Wen 2000, Mao 1996, Shafer 2005, Zheng 2006, Peyrane 2007, Hall 2006, Schwer 2006, Zheng 2008a, Milani 2009, Selisko 2010, Dong 2008, Cowling 2009, Chen 2009, Zheng 2008b]
- further papers [Chung 2010, Dong 2010, Zhang 2010, Aouadi 2017, Case 2016, Trotman 2017, Martin 2018, Dunn 2019]
- HeLa cells; Homo sapiens [Ensinger 1976]
- L929-cells; Mus musculus [Goswami 1982]
- activity belongs to the N-terminal part of the replicase; bamboo mosaic virus [Li 2001]
- enzyme activity belongs to NSP1 protein; Semliki forest virus [Ahola 1999]
- enzyme activity belongs to VP4 protein; bluetongue virus [Ramadevi 1998]
- from infected HeLa cells; Vaccinia virus, Vaccinia virus WR [Martin 1975a, Martin 1976, Monroy 1978]
- in infected BHK cells; Semliki forest virus [Cross 1983]
- microsporidian parasite, enzyme Ecm1; Encephalitozoon cuniculi [Fabrega 2004]
- mutant met-; Neurospora crassa [Germershausen 1978]
- osmotic sensitive; Saccharomyces cerevisiae, Saccharomyces cerevisiae VY1160 [Locht 1983]
- A0A1I9WLN6; Chikungunya virus [Kaur 2018]
- ABD1 (P32783); Saccharomyces cerevisiae [Tsukamoto 1998]
- ABD1 (Q8SR66); Encephalitozoon cuniculi [Hausmann 2005, Zheng 2006]
- rep (P0C6X7); Severe acute respiratory syndrome-related coronavirus [Sun 2014, Chen 2013, Jin 2013]
- RNMT (O43148); Homo sapiens [Thillier 2012, Bueren-Calabuig 2019]
- rnmt (Q9I8S2), xCAP1b (Q9IA92), rngtt.S (Q9IA93) (rnmt (Q9I8S2): fragment of 402 amino acids; xCAP1b (Q9IA92): mRNA (guanine-7-)methyltransferase component of the capping enzyme; rngtt.S (Q9IA93): mRNAcapping enzyme); Xenopus laevis [Yokoska 2000]

Reaction and mechanism:
- S-adenosyl-L-methionine + a 5'-(5'-triphosphoguanosine)-[mRNA] = S-adenosyl-L-homocysteine + a 5'-(N7-methyl 5'-triphosphoguanosine)-[mRNA] (RNA triphosphatase, RNA guanylyltransferase, and RNA (guanine-N7-)methyltransferase form the mRNA capping enzyme complex consiting of a small and a large subunit); Vaccinia virus, bluetongue virus, Xenopus laevis [Cong 1992, Higman 1992, Guo 1990, Ramadevi 1998, Higman 1994, Mao 1994, Yokoska 2000, Mao 1996]
- S-adenosyl-L-methionine + a 5'-(5'-triphosphoguanosine)-[mRNA] = S-adenosyl-L-homocysteine + a 5'-(N7-methyl 5'-triphosphoguanosine)-[mRNA] (active site is located at His682 and Tyr683); Vaccinia virus [Mao 1994]
- S-adenosyl-L-methionine + a 5'-(5'-triphosphoguanosine)-[mRNA] = S-adenosyl-L-homocysteine + a 5'-(N7-methyl 5'-triphosphoguanosine)-[mRNA] (in-line mechanism of methyl transfer without direct contact between the enzyme and the N7 atom of guanine, which is the attacking nucleophile, the methyl carbon of S-adenosyl-L-methionine, or the sulfur of S-adenosyl-L-methionine/S-adenosyl-L-homocysteine, enzyme-ligand structures, active site structure); Encephalitozoon cuniculi [Fabrega 2004]
- S-adenosyl-L-methionine + a 5'-(5'-triphosphoguanosine)-[mRNA] = S-adenosyl-L-homocysteine + a 5'-(N7-methyl 5'-triphosphoguanosine)-[mRNA] (lipid-binding site, membrane binding activity of wild-type and diverse mutants); bluetongue virus [Ramadevi 1998]
- S-adenosyl-L-methionine + a 5'-(5'-triphosphoguanosine)-[mRNA] = S-adenosyl-L-homocysteine + a 5'-(N7-methyl 5'-triphosphoguanosine)-[mRNA] (substrate binding sites); Vaccinia virus [Mao 1996]
- S-adenosyl-L-methionine + a 5'-(5'-triphosphoguanosine)-[mRNA] = S-adenosyl-L-homocysteine + a 5'-(N7-methyl 5'-triphosphoguanosine)-[mRNA] (subunit interaction in vitro and in vivo is a necessary condition for full enzyme activity); Vaccinia virus [Mao 1994]

Natural substrates and products:
- methylation of the cap structure is also implicated in polyadenylation-mediated translational activation during Xenopus oocyte maturation; Xenopus laevis [Yokoska 2000]
- the enzyme is responsible for guanine-N7 methylation of recapped mRNAs; Homo sapiens [Trotman 2017]
- S-adenosyl-L-methionine + a 5'-(5'-triphosphoguanosine)-[mRNA] -> S-adenosyl-L-homocysteine + a 5'-(N7-methyl 5'-triphosphoguanosine)-[mRNA]; Homo sapiens, Severe acute respiratory syndrome-related coronavirus, Murine hepatitis virus [Aouadi 2017, Case 2016, Trotman 2017, Bueren-Calabuig 2019]
- S-adenosyl-L-methionine + a 5'-(5'-triphosphoguanosine)-[mRNA] -> S-adenosyl-L-homocysteine + a 5'-(N7-methyl 5'-triphosphoguanosine)-[mRNA] (the enzyme methylates the guanosine cap on the N-7 position to create the cap structure, m7G(5)ppp(5)X); Homo sapiens [Dunn 2019]
- S-adenosyl-L-methionine + G(5')pppR-RNA -> S-adenosyl-L-homocysteine + m7G(5')pppR-RNA; Vaccinia virus, Vaccinia virus WR, Dengue virus [Martin 1975a, Selisko 2010]
- S-adenosyl-L-methionine + G(5')pppR-RNA -> S-adenosyl-L-homocysteine + m7G(5')pppR-RNA (R may be guanosine or adenosine, involved in synthesis of methylated capped structure at 5'-terminal of viral mRNA); Vaccinia virus, Vaccinia virus WR [Pugh 1982]
- S-adenosyl-L-methionine + G(5')pppR-RNA -> S-adenosyl-L-homocysteine + m7G(5')pppR-RNA (associated with mRNA-guanylyltransferase); Neurospora crassa [Germershausen 1978]
- S-adenosyl-L-methionine + G(5')pppR-RNA -> S-adenosyl-L-homocysteine + m7G(5')pppR-RNA (essential and defining step in the eukaryotic mRNA synthesis); Encephalitozoon cuniculi [Fabrega 2004]
- S-adenosyl-L-methionine + G(5')pppR-RNA -> S-adenosyl-L-homocysteine + m7G(5')pppR-RNA (essential for cell viability); Homo sapiens [Shafer 2005]
- S-adenosyl-L-methionine + G(5')pppR-RNA -> S-adenosyl-L-homocysteine + m7G(5')pppR-RNA (guanylyltransferase and RNA-triphosphatase are located on the large subunit); Vaccinia virus [Higman 1992, Guo 1990]
- S-adenosyl-L-methionine + G(5')pppR-RNA -> S-adenosyl-L-homocysteine + m7G(5')pppR-RNA (in infected BHK cells); Semliki forest virus [Cross 1983]
- S-adenosyl-L-methionine + G(5')pppR-RNA -> S-adenosyl-L-homocysteine + m7G(5')pppR-RNA (one of a series of three reactions in capping of vaccinia virus mRNA catalyzed by one enzyme, which is a heterodimer: no methylase activity with one of the subunits alone); Vaccinia virus [Cong 1992, Higman 1992, Guo 1990]
- S-adenosyl-L-methionine + G(5')pppR-RNA -> S-adenosyl-L-homocysteine + m7G(5')pppR-RNA (the presence of the small one is required for methylase activity, the large subunit bears functional domains for binding of the small subunit and for methylase activity); Vaccinia virus [Cong 1992, Guo 1990]

Substrates and products:
- ATP, XTP, CTP, UTP, and guanosine containing compounds with phospho groups in either position 2' or 3' or in 3'-5'phosphodiester linkage; Vaccinia virus, Vaccinia virus WR [Martin 1976]
- GDP, GTP, G(5')ppppG; Homo sapiens [Ensinger 1976]
- does not methylate ATP, CTP, UTP, ITP, or m7GTP; Encephalitozoon cuniculi [Hausmann 2005]
- enzyme sequentially methylates the guanine N-7 and ribose 2'-O positions of viral RNA cap. The order of two methylations is determined by the preference of 2'-O methylation for substrate m7GpppA-RNA to GpppA-RNA, and the 2'-O methylation is not absolutely dependent on the prior N-7 methylation; Dengue virus [Dong 2010]
- isolated methyltransferase domain shows a lower but kinetically equivalent activity than the complete enzyme, which is highly enhanced by association with the D12 subunit; Vaccinia virus [Higman 1994, Mao 1994]
- no activity with 7mGpppA; Homo sapiens, Severe acute respiratory syndrome-related coronavirus [Aouadi 2017]
- no methylation of internal or conventional 5'-terminal guanosine residues; Vaccinia virus [Martin 1975b]
- no substrates are poly-(A) terminating in a single phosphate or a diphosphate; Vaccinia virus, Vaccinia virus WR, Homo sapiens [Ensinger 1975, Ensinger 1976]
- no substrates: ATP, CTP, UTP, dATP, dCTP, dUTP or cap analog m7GpppA; Severe acute respiratory syndrome-related coronavirus [Jin 2013]
- the protein reveals cap-independent methyltransferase activities targeting internal adenosine residues. Besides this, the enzyme domain also methylates the N7 position of the cap guanosine. The enzyme preferentially methylates adenosine residues and is not active on poly G, C and U RNAs; Sudan ebolavirus [Martin 2018]
- S-adenosyl-L-methionine + dGTP -> S-adenosyl-L-homocysteine + m7dGTP; Encephalitozoon cuniculi [Hausmann 2005]
- S-adenosyl-L-methionine + dGTP -> S-adenosyl-L-homocysteine + m7dGTP (and G(5')pppG, best substrates); Severe acute respiratory syndrome-related coronavirus [Jin 2013]
- S-adenosyl-L-methionine + G(5')pppA -> S-adenosyl-L-homocysteine + m7G(5')pppA; Severe acute respiratory syndrome-related coronavirus [Jin 2013]
- S-adenosyl-L-methionine + G(5')pppG -> S-adenosyl-L-homocysteine + m7G(5')pppG (and dGTP, best substrates); Severe acute respiratory syndrome-related coronavirus [Jin 2013]
- S-adenosyl-L-methionine + G(5')pppN -> S-adenosyl-L-homocysteine + m7G(5')pppG (N: A); Vaccinia virus, Neurospora crassa [Martin 1976, Germershausen 1978]
- S-adenosyl-L-methionine + G(5')pppN -> S-adenosyl-L-homocysteine + m7G(5')pppG (N: G); Homo sapiens, Neurospora crassa, bluetongue virus [Ensinger 1976, Germershausen 1978, Ramadevi 1998]
- S-adenosyl-L-methionine + G(5')pppN -> S-adenosyl-L-homocysteine + m7G(5')pppG (TbCmt1); Trypanosoma brucei [Hall 2006]
- S-adenosyl-L-methionine + G(5')pppN -> S-adenosyl-L-homocysteine + m7G(5')pppG (unmethylated cap analogue, serves as in vitro substrate); bluetongue virus [Ramadevi 1998]
- S-adenosyl-L-methionine + G(5')pppR-RNA -> S-adenosyl-L-homocysteine + m7G(5')pppR-RNA; bluetongue virus, Semliki forest virus, Vaccinia virus, Homo sapiens, Saccharomyces cerevisiae, Xenopus laevis, Dengue virus, Wesselsbron virus, West Nile virus, Severe acute respiratory syndrome-related coronavirus, vesicular stomatitis virus [Ramadevi 1998, Ahola 1999, Higman 1994, Mao 1994, Tsukamoto 1998, Yokoska 2000, Wen 2000, Mao 1996, Shafer 2005, Zheng 2008a, Milani 2009, Dong 2008, Cowling 2009, Chen 2009, Zheng 2008b, Chung 2010, Zhang 2010]
- S-adenosyl-L-methionine + G(5')pppR-RNA -> S-adenosyl-L-homocysteine + m7G(5')pppR-RNA (R may be guanosine or adenosine, methyl acceptors are unmethylated vaccinia virus mRNAs); Vaccinia virus, Vaccinia virus WR [Monroy 1978]
- S-adenosyl-L-methionine + G(5')pppR-RNA -> S-adenosyl-L-homocysteine + m7G(5')pppR-RNA (R may be guanosine or adenosine, methyl acceptors are unmethylated vaccinia virus mRNAs; product: R may be guanosine or adenosine, mRNA containing an N7-methylguanine cap); Vaccinia virus, Vaccinia virus WR, Homo sapiens [Ensinger 1975, Ensinger 1976, Martin 1976]
- S-adenosyl-L-methionine + G(5')pppR-RNA -> S-adenosyl-L-homocysteine + m7G(5')pppR-RNA (acceptor substrate specificity, overview; product: R may be guanosine or adenosine, mRNA containing an N7-methylguanine cap); Vaccinia virus, Vaccinia virus WR [Martin 1976]
- S-adenosyl-L-methionine + G(5')pppR-RNA -> S-adenosyl-L-homocysteine + m7G(5')pppR-RNA (active also on E. coli tRNA; product: R may be guanosine or adenosine, mRNA containing an N7-methylguanine cap); Homo sapiens [Ensinger 1976]
- S-adenosyl-L-methionine + G(5')pppR-RNA -> S-adenosyl-L-homocysteine + m7G(5')pppR-RNA (enzyme contains the conserved S-adenosyl-L-methionine-binding motif VLDLGXGXG, structural features for cap guanine specificity); Encephalitozoon cuniculi [Fabrega 2004]
- S-adenosyl-L-methionine + G(5')pppR-RNA -> S-adenosyl-L-homocysteine + m7G(5')pppR-RNA (free G(5')pppG is utilized, G(5')ppG is a poor substrate, while GTP, GDP, and G(5')ppppG are no substrates; product: R may be guanosine or adenosine, mRNA containing an N7-methylguanine cap); Homo sapiens [Ensinger 1976]
- S-adenosyl-L-methionine + G(5')pppR-RNA -> S-adenosyl-L-homocysteine + m7G(5')pppR-RNA (mRNA, synthetic polyribonucleotides terminating in a dinucleoside triphosphate; product: R may be guanosine or adenosine, mRNA containing an N7-methylguanine cap); Homo sapiens, Vaccinia virus, Vaccinia virus WR [Ensinger 1976, Martin 1976]
- S-adenosyl-L-methionine + G(5')pppR-RNA -> S-adenosyl-L-homocysteine + m7G(5')pppR-RNA (methylates also undermethylated poly(A)-rich mRNA; product: R may be guanosine or adenosine, mRNA containing an N7-methylguanine cap); Saccharomyces cerevisiae, Saccharomyces cerevisiae VY1160 [Locht 1983]
- S-adenosyl-L-methionine + G(5')pppR-RNA -> S-adenosyl-L-homocysteine + m7G(5')pppR-RNA (product: R may be guanosine or adenosine, mRNA containing an N7-methylguanine cap); Vaccinia virus, Vaccinia virus WR, Semliki forest virus, Avian orthoavulavirus 1, Mus musculus [Pugh 1982, Cross 1983, Cong 1992, Higman 1992, Pugh 1977, Goswami 1982, Guo 1990]
- S-adenosyl-L-methionine + G(5')pppR-RNA -> S-adenosyl-L-homocysteine + m7G(5')pppR-RNA (specific for mRNAs with 5'-terminal sequence G(5')pppA- and G(5')pppG-; product: R may be guanosine or adenosine, mRNA containing an N7-methylguanine cap); Vaccinia virus, Homo sapiens, Vaccinia virus WR [Martin 1975b, Ensinger 1976, Martin 1976]
- S-adenosyl-L-methionine + G(5')pppR-RNA -> S-adenosyl-L-homocysteine + m7G(5')pppR-RNA (transfers methyl group from S-adenosyl-L-methionine specifically to position 7 of terminal guanosine; product: R may be guanosine or adenosine, mRNA containing an N7-methylguanine cap); Vaccinia virus, Vaccinia virus WR [Martin 1975a, Martin 1975b]
- S-adenosyl-L-methionine + G(5')pppR-RNA -> S-adenosyl-L-homocysteine + m7G(5')pppR-RNA (unmethylated mRNA of reovirus and poly A(+) RNA; product: R may be guanosine or adenosine, mRNA containing an N7-methylguanine cap); Neurospora crassa [Germershausen 1978]
- S-adenosyl-L-methionine + G(5')pppR-RNA -> S-adenosyl-L-homocysteine + m7G(5')pppR-RNA (utilizes GMP, GDP, guanosine, ITP as substrates; product: R may be guanosine or adenosine, mRNA containing an N7-methylguanine cap); Vaccinia virus, Vaccinia virus WR [Martin 1976]
- S-adenosyl-L-methionine + GDP -> S-adenosyl-L-homocysteine + m7GDP; Encephalitozoon cuniculi [Hausmann 2005]
- S-adenosyl-L-methionine + Gppp-RNA -> S-adenosyl-L-homocysteine + m7Gppp-RNA; Homo sapiens [Trotman 2017]
- S-adenosyl-L-methionine + GpppA -> S-adenosyl-L-homocysteine + m7GpppA; Encephalitozoon cuniculi, Saccharomyces cerevisiae [Hausmann 2005, Zheng 2006]
- S-adenosyl-L-methionine + GpppA -> S-adenosyl-L-homocysteine + m7GpppA (TbCmt1); Trypanosoma brucei [Hall 2006]
- S-adenosyl-L-methionine + GpppA-RNA -> S-adenosyl-L-homocysteine + m7GpppA-RNA; Dengue virus [Dong 2010]
- S-adenosyl-L-methionine + GpppAC3 -> S-adenosyl-L-homocysteine + m7GpppAC3 (is efficiently methylated at the guanine-N7 position); Homo sapiens [Peyrane 2007]
- S-adenosyl-L-methionine + GpppAC4 -> S-adenosyl-L-homocysteine + 7mGpppAC4; Homo sapiens, Severe acute respiratory syndrome-related coronavirus [Aouadi 2017]
- S-adenosyl-L-methionine + GpppG -> S-adenosyl-L-homocysteine + m7GpppG; Vaccinia virus [Higman 1994]
- S-adenosyl-L-methionine + GpppG -> S-adenosyl-L-homocysteine + m7GpppG (TbCmt1); Trypanosoma brucei [Hall 2006]
- S-adenosyl-L-methionine + GpppGAU-[RNA] -> ? (strong activity); Sudan ebolavirus [Martin 2018]
- S-adenosyl-L-methionine + GTP -> S-adenosyl-L-homocysteine + m7GTP; Vaccinia virus, bamboo mosaic virus, Encephalitozoon cuniculi, Severe acute respiratory syndrome-related coronavirus, Chikungunya virus [Martin 1976, Higman 1994, Li 2001, Hausmann 2005, Jin 2013, Kaur 2018]
- S-adenosyl-L-methionine + GTP -> S-adenosyl-L-homocysteine + m7GTP (viral, not host enzyme); Semliki forest virus [Cross 1983]
- S-adenosyl-L-methionine + guanylimidodiphosphate -> ?; bamboo mosaic virus [Li 2001]
- S-adenosyl-L-methionine + guanylylimidodiphosphate -> ?; Chikungunya virus [Kaur 2018]
- S-adenosyl-L-methionine + m7G(5')pppG -> S-adenosyl-L-homocysteine + ?; Severe acute respiratory syndrome-related coronavirus [Jin 2013]
- S-adenosyl-L-methionine + mGpppGAU-[RNA] -> ? (strong activity); Sudan ebolavirus [Martin 2018]
- S-adenosyl-L-methionine + mGpppGmAmU-[RNA] -> ? (strong activity); Sudan ebolavirus [Martin 2018]
- S-adenosyl-L-methionine + mGpppGmAU-[RNA] -> ? (strong activity); Sudan ebolavirus [Martin 2018]
- S-adenosyl-L-methionine + pp(A)n -> ?; Vaccinia virus [Martin 1975b]

Cofactors:
- no requirement of GTP; Vaccinia virus, Homo sapiens [Martin 1975b, Ensinger 1976]
- reaction is cofactor-independent; Encephalitozoon cuniculi [Hausmann 2005]
- S-adenosyl-L-methionine; vesicular stomatitis virus [Zhang 2010]

Metals and ions:
- no activation by NaCl; Saccharomyces cerevisiae [Locht 1983]
- no requirement for divalent cations; Vaccinia virus [Martin 1975b]
- KCl; Homo sapiens [Ensinger 1976]
- KCl (no activation); Saccharomyces cerevisiae [Locht 1983]
- Mg2+ (activation); Vaccinia virus, Homo sapiens [Ensinger 1975, Ensinger 1976]
- Mg2+ (contains Mg2+, maximum activity in the presence of Mg2+); Chikungunya virus [Kaur 2018]
- Mg2+ (inactivation); Saccharomyces cerevisiae [Locht 1983]
- Mg2+ (not required); Vaccinia virus [Martin 1976]
- Mn2+ (activation); Vaccinia virus [Ensinger 1975]
- Mn2+ (inhibition); Saccharomyces cerevisiae [Locht 1983]

Activators (+):
- importin-alpha (enhances specific binding of the enzyme to RNA, enhances RNA modification activity in vivo and in vitro); Homo sapiens [Wen 2000]
- RNMT-activating miniprotein; Homo sapiens [Dunn 2019]
- RNMT-activating miniprotein (RNMT-activating miniprotein stabilizes the enzyme and enhances the active site conformations promoting the substrates binding); Homo sapiens [Bueren-Calabuig 2019]
- RNMT-activating miniprotein (the presence of RNMT-activating miniprotein is required for cytoplasmic cap methyltransferase activity); Homo sapiens [Trotman 2017]

Inhibitors (-):
- 2'-AMP, 3'-AMP; Mus musculus, Vaccinia virus [Goswami 1982]
- GTP and GpppA do not inhibit N7 MTase activity; West Nile virus [Dong 2008]
- detergents prevent the association of S-adenosyl-L-methionine with the enzyme; bluetongue virus [Ramadevi 1998]
- inhibition by a natural low-molecular-weight inhibitor in the crude extract, removed during purification; Saccharomyces cerevisiae [Locht 1983]
- nilutamide and PPDNS do not display efficient inhibition at 0.025 and 0.125 mM; Dengue virus, Wesselsbron virus [Milani 2009]
- no inhibition by S-uridinyl-L-homocysteine, S-cytidinyl-L-homocysteine; Vaccinia virus [Pugh 1982]
- no inhibition by S-uridinyl-L-homocysteine, S-cytidinyl-L-homocysteine; S-guanosyl-L-homocysteine; Avian orthoavulavirus 1 [Pugh 1977]
- (2-[4-[(4-chlorophenyl)(phenyl)methyl]piperazin-1-yl]ethoxy)acetic acid; Homo sapiens [Aouadi 2017]
- (2R,6S)-2,6-dimethyl-4-[2-methyl-3-[4-(2-methylbutan-2-yl)phenyl]propyl]morpholine; Severe acute respiratory syndrome-related coronavirus [Aouadi 2017]
- 1,8-dihydroxyanthracen-9(10H)-one; Homo sapiens, Severe acute respiratory syndrome-related coronavirus [Aouadi 2017]
- 1-(4-tert-butylphenyl)-N-methyl-N-[(naphthalen-1-yl)methyl]methanamine; Homo sapiens, Severe acute respiratory syndrome-related coronavirus [Aouadi 2017]
- 1-(diphenylmethyl)-4-[(2E)-3-phenylprop-2-en-1-yl]piperazine; Homo sapiens, Severe acute respiratory syndrome-related coronavirus [Aouadi 2017]
- 1-(diphenylmethyl)-4-methylpiperazine hydrochloride (1:1); Homo sapiens [Aouadi 2017]
- 1-[(4-chlorophenyl)(phenyl)methyl]-4-[(3-methylphenyl)methyl]piperazine; Homo sapiens, Severe acute respiratory syndrome-related coronavirus [Aouadi 2017]
- 1-[(4-chlorophenyl)(phenyl)methyl]-4-methylpiperazine; Homo sapiens [Aouadi 2017]
- 1-[bis(4-fluorophenyl)methyl]-4-[(2,3,4-trimethoxyphenyl)methyl]piperazine; Homo sapiens, Severe acute respiratory syndrome-related coronavirus [Aouadi 2017]
- 1-[bis(4-fluorophenyl)methyl]-4-[(2Z)-3-phenylprop-2-en-1-yl]piperazine; Homo sapiens, Severe acute respiratory syndrome-related coronavirus [Aouadi 2017]
- 2,3,7,8-tetrahydroxy[1]benzopyrano[5,4,3-cde][1]benzopyran-5,10-dione; Severe acute respiratory syndrome-related coronavirus [Aouadi 2017]
- 2-(2-[4-[(4-chlorophenyl)(phenyl)methyl]piperazin-1-yl]ethoxy)ethan-1-ol; Homo sapiens [Aouadi 2017]
- 3,3',4',5,5',7-hexahaxdroxyflavone; Homo sapiens, Severe acute respiratory syndrome-related coronavirus [Aouadi 2017]
- 3,3',4',5,7-pentahydroxyflavone; Homo sapiens, Severe acute respiratory syndrome-related coronavirus [Aouadi 2017]
- 3,4',5,7-tetrahydroxyflavone; Homo sapiens, Severe acute respiratory syndrome-related coronavirus [Aouadi 2017]
- 3,8-diamino-5-[3-[diethyl(methyl)azaniumyl]propyl]-6-phenylphenanthridin-5-ium; Homo sapiens, Severe acute respiratory syndrome-related coronavirus [Aouadi 2017]
- 3-[(3-cholamidopropyl) dimethylammonio]-1-propanesulfonate (i.e. CHAPS, strong inhibition); bluetongue virus [Ramadevi 1998]
- 5',N8-Adenosyl-alpha,beta-diaminobutyric acid (moderate); Vaccinia virus [Pugh 1982]
- amino acid modified structure analogue of adenosyl-L-homocysteine (i.e. A9145C, strong); Vaccinia virus [Pugh 1982]
- aurintricarboxylic acid; Chikungunya virus [Kaur 2018]
- aurintricarboxylic acid (strong inhibition at 0.025 mM); Dengue virus, Wesselsbron virus [Milani 2009]
- aza-S-adenosyl-L-methionine; Encephalitozoon cuniculi [Hausmann 2005]
- bis[6-(dimethylamino)-2-[(E)-2-(2,5-dimethyl-1-phenyl-1H-pyrrol-3-yl)ethenyl]-1-methylquinolin-1-ium] 4-[(3-carboxy-2-oxidonaphthalen-1-yl)methyl]-3-hydroxynaphthalene-2-carboxylate; Homo sapiens, Severe acute respiratory syndrome-related coronavirus [Aouadi 2017]
- Ca2+ (about 10 % residual activity at 5 mM); Chikungunya virus [Kaur 2018]
- Ca2+ (strong); Vaccinia virus, Saccharomyces cerevisiae [Martin 1975b, Locht 1983]
- carbocyclic aza-S-adenosyl-L-methionine; Encephalitozoon cuniculi [Hausmann 2005]
- Cd2+ (about 17 % residual activity at 5 mM); Chikungunya virus [Kaur 2018]
- Co2+ (about 20 % residual activity at 5 mM); Chikungunya virus [Kaur 2018]
- Cu2+ (about 18 % residual activity at 5 mM); Chikungunya virus [Kaur 2018]
- Cu2+ (strong); Vaccinia virus [Martin 1975b]
- cycloheximide (inhibits protein synthesis in infected BHK cells); Semliki forest virus [Cross 1983]
- deoxycholate (inactivation); bluetongue virus [Ramadevi 1998]
- Digitonin (strong inhibition); bluetongue virus [Ramadevi 1998]
- EDTA (12% residual activity at 5 mM); Chikungunya virus [Kaur 2018]
- GpppG (inhibits binding of the enzyme to RNA); Homo sapiens [Wen 2000]
- Mg2+ (activation); Vaccinia virus [Ensinger 1975]
- Mg2+ (strong); Saccharomyces cerevisiae, Vaccinia virus [Locht 1983, Higman 1994]
- Mg2+ (weak); Vaccinia virus [Martin 1975b]
- Mn2+ (activation); Vaccinia virus [Ensinger 1975]
- Mn2+ (strong); Saccharomyces cerevisiae [Locht 1983]
- Mn2+ (weak); Vaccinia virus [Martin 1975b]
- N,N-bis-(3-D-gluconamidopropyl)-deoxycholamide (strong inhibition); bluetongue virus [Ramadevi 1998]
- N-(2-[[(4-methoxyphenyl)methyl](pyrimidin-2-yl)amino]ethyl)-N,N-dimethylhexadecan-1-aminium; Homo sapiens, Severe acute respiratory syndrome-related coronavirus [Aouadi 2017]
- n-octyl-beta-D-gluconpyranoside (i.e. octylglucoside, strong inhibition); bluetongue virus [Ramadevi 1998]
- N-tetradecyl-N,N-dimethyl-3-ammonio-1-propane sulfonate (i.e. zwittergent 3-14, strong inhibition); bluetongue virus [Ramadevi 1998]
- Ni2+ (about 25 % residual activity at 5 mM); Chikungunya virus [Kaur 2018]
- Oligoadenylic acid mono- and triphosphates (2'-5'-linked, with varying numbers of phosphate groups, methylated in the 3'-terminal hydroxy group or all three 3'-hydroxy groups, different types of inhibition of viral and L-cell enzyme); Mus musculus, Vaccinia virus [Goswami 1982]
- ribavirin; Chikungunya virus [Kaur 2018]
- S-(2-azaadenosyl)-L-homocysteine (moderate); Vaccinia virus [Pugh 1982]
- S-(3-Aminoadenosyl)-L-homocysteine (weak); Vaccinia virus [Pugh 1982]
- S-(3-deazaadenosyl)-L-homocysteine; Vaccinia virus [Cong 1992]
- S-(3-deazaadenosyl)-L-homocysteine (strong); Vaccinia virus, Avian orthoavulavirus 1 [Pugh 1982, Pugh 1977]
- S-(8-azaadenosyl)-L-homocysteine (moderate); Avian orthoavulavirus 1 [Pugh 1977]
- S-(8-azaadenosyl)-L-homocysteine (weak); Vaccinia virus [Pugh 1982]
- S-(N6-Dimethyl-3-deazaadenosyl)-L-homocysteine (weak); Vaccinia virus [Pugh 1982]
- S-(N6-Methyladenosyl)-L-homocysteine; Vaccinia virus [Cong 1992]
- S-(N6-Methyladenosyl)-L-homocysteine (moderate); Vaccinia virus [Pugh 1982]
- S-Adenosyl-D-homocysteine; Vaccinia virus [Cong 1992]
- S-Adenosyl-D-homocysteine (moderate); Avian orthoavulavirus 1 [Pugh 1977]
- S-Adenosyl-D-homocysteine (weak); Vaccinia virus [Pugh 1982]
- S-adenosyl-homocysteine; Dengue virus [Chung 2010]
- S-adenosyl-L-cysteine; Vaccinia virus [Cong 1992]
- S-adenosyl-L-cysteine (moderate); Vaccinia virus [Pugh 1982]
- S-adenosyl-L-homocysteine; Vaccinia virus [Martin 1975a, Cong 1992]

References:
[Pugh 1982] Pugh, C.S.G.; Borchardt, R.T. Effects of S-adenosylhomocysteine analogues on vaccinia viral messenger ribonucleic acid synthesis and methylation (1982), Biochemistry, 21, 1535-1541.
[Cross 1983] Cross, R.K. Identification of a unique guanine-7-methyltransferase in Semliki Forest virus (SFV) infected cell extracts (1983), Virology, 130, 452-463.
[Martin 1975a] Martin, S.A.; Paoletti, E.; Moss, B. Purification of mRNA guanylyltransferase and mRNA (guanine-7-) methyltransferase from vaccinia virions (1975), J. Biol. Chem., 250, 9322-9329.
[Martin 1975b] Martin, S.A.; Moss, B. Modification of RNA by mRNA guanylyltransferase and mRNA (guanine-7-)methyltransferase from vaccinia virions (1975), J. Biol. Chem., 250, 9330-9335.
[Ensinger 1975] Ensinger, M.J.; Martin, S.A.; Paoletti, E.; Moss, B. Modification of the 5-terminus of mRNA by soluble guanylyl and methyl transferases from vaccinia virus (1975), Proc. Natl. Acad. Sci. USA, 72, 2525-2529.
[Cong 1992] Cong, P.; Shuman, S. Methyltransferase and subunit association domains of vaccinia virus mRNA capping enzyme (1992), J. Biol. Chem., 267, 16424-16429.
[Higman 1992] Higman, M.A.; Bourgeois, N.; Niles, E.G. The vaccinia virus mRNA (guanine-N7-)-methyltransferase requires both subunits of the mRNA capping enzyme for activity (1992), J. Biol. Chem., 267, 16430-16437.
[Ensinger 1976] Ensinger, M.J.; Moss, B. Modification of the 5 terminus of mRNA by an RNA (guanine-7-)-methyltransferase from HeLa cells (1976), J. Biol. Chem., 251, 5283-5291.
[Martin 1976] Martin, S.A.; Moss, B. mRNA guanylyltransferase and mRNA (guanine-7-)-methyltransferase from vaccinia virions. Donor and acceptor substrate specificites (1976), J. Biol. Chem., 251, 7313-7321.
[Pugh 1977] Pugh, C.S.; Borchardt, R.T.; Stone, H.O. Inhibition of Newcastle disease virion messenger RNA (guanine-7-)-methyltransferase by analogues of S-adenosylhomocysteine (1977), Biochemistry, 16, 3928-3932.
[Germershausen 1978] Germershausen, J.; Goodman, D.; Somberg, E.W. 5 Cap methylation of homologous poly A(+) RNA by a RNA (guanine-7) methyltransferase from Neurospora crassa (1978), Biochem. Biophys. Res. Commun., 82, 871-878.
[Goswami 1982] Goswami, B.B.; Crea, R.; Van Boom, J.H.; Sharma, O.K. 2-5-Linked oligo(adenylic acid) and its analogs. A new class of inhibitors of mRNA methylation (1982), J. Biol. Chem., 257, 6867-6870.
[Locht 1983] Locht, C.; Beaudart, J.L.; Delcour, J. Partial purification and characterization of mRNA (guanine-7-) methyltransferase from the yeast Saccharomyces cerevisiae (1983), Eur. J. Biochem., 134, 117-121.
[Guo 1990] Guo, P.; Moss, B. Interaction and mutual stabilization of the two subunits of vaccinia virus mRNA capping enzyme coexpressed in Escherichia coli (1990), Proc. Natl. Acad. Sci. USA, 87, 4023-4027.
[Monroy 1978] Monroy, G.; Spencer, E.; Hurwitz, J. Purification of mRNA guanylyltransferase from vaccinia virions (1978), J. Biol. Chem., 253, 4481-4489.
[Ramadevi 1998] Ramadevi, N.; Burroughs, N.J.; Mertens, P.P.C.; Jones, I.M. Capping and methylation of mRNA by purified recombinant VP4 protein of bluetongue virus (1998), Proc. Natl. Acad. Sci. USA, 95, 13537-13542.
[Ahola 1999] Ahola, T.; Lampio, A.; Auvinen, P.; Kaariainen, L. Semliki forest virus mRNA capping enzyme requires association with anionic membrane phospholipids for activity (1999), EMBO J., 18, 3164-3172.
[Higman 1994] Higman, M.A.; Christen, L.A.; Niles, E.G. The mRNA (guanine-7-)methyltransferase domain of the vaccinia virus mRNA capping enzyme. Expression in Escherichia coli and structural and kinetic comparison to the intact capping enzyme (1994), J. Biol. Chem., 269, 14974-14981.
[Mao 1994] Mao, X.; Shuman, S. Intrinsic RNA (guanine-7) methyltransferase activity of the vaccinia virus capping enzyme D1 subunit is stimulated by the D12 subunit. Identification of amino acid residues in the D1 protein required for subunit association and methyl group transfer (1994), J. Biol. Chem., 269, 24472-24479.
[Tsukamoto 1998] Tsukamoto, T.; Shibagaki, Y.; Niikura, Y.; Mizumoto, K. Cloning and characterization of three human cDNAs encoding mRNA (guanine-7-)-methyltransferase, an mRNA cap methylase (1998), Biochem. Biophys. Res. Commun., 251, 27-34.
[Yokoska 2000] Yokoska, J.i.; Tsukamoto, T.; Miura, K.i.; Shiokawa, K.; Mizumoto, K. Cloning and characterization of mRNA capping enzyme and mRNA (guanine-7-)-methyltransferase cDNAs from Xenopus laevis (2000), Biochem. Biophys. Res. Commun., 268, 617-624.
[Wen 2000] Wen, Y.; Shatkin, A.J. Cap methyltransferase selective binding and methylation of GpppG-RNA are stimulated by importin-alpha (2000), Genes Dev., 14, 2944-2949.
[Mao 1996] Mao, X.; Shuman, S. Vaccinia virus mRNA (guanine-7-)methyltransferase: mutational effects on cap methylation and AdoHcy-dependent photo-crosslinking of the cap to the methyl acceptor site (1996), Biochemistry, 35, 6900-6910.
[Li 2001] Li, Y.I.; Chen, Y.J.; Hsu, Y.H.; Meng, M. Characterization of the Adomet-dependent guanylyltransferase activity that is associated with the N terminus of bamboo mosaic virus replicase (2001), J. Virol., 75, 782-788.
[Fabrega 2004] Fabrega, C.; Hausmann, S.; Shen, V.; Shuman, S.; Lima, C.D. Structure and mechanism of mRNA cap (guanine-N7) methyltransferase (2004), Mol. Cell, 13, 77-89.
[Shafer 2005] Shafer, B.; Chu, C.; Shatkin, A.J. Human mRNA cap methyltransferase: alternative nuclear localization signal motifs ensure nuclear localization required for viability (2005), Mol. Cell. Biol., 25, 2644-2649.
[Hausmann 2005] Hausmann, S.; Zheng, S.; Fabrega, C.; Schneller, S.W.; Lima, C.D.; Shuman, S. Encephalitozoon cuniculi mRNA cap (guanine N-7) methyltransferase: methyl acceptor specificity, inhibition BY S-adenosylmethionine analogs, and structure-guided mutational analysis (2005), J. Biol. Chem., 280, 20404-20412.
[Zheng 2006] Zheng, S.; Hausmann, S.; Liu, Q.; Ghosh, A.; Schwer, B.; Lima, C.D.; Shuman, S. Mutational analysis of Encephalitozoon cuniculi mRNA cap (guanine-N7) methyltransferase, structure of the enzyme bound to sinefungin, and evidence that cap methyltransferase is the target of sinefungins antifungal activity (2006), J. Biol. Chem., 281, 35904-35913.
[Peyrane 2007] Peyrane, F.; Selisko, B.; Decroly, E.; Vasseur, J.J.; Benarroch, D.; Canard, B.; Alvarez, K. High-yield production of short GpppA- and 7MeGpppA-capped RNAs and HPLC-monitoring of methyltransfer reactions at the guanine-N7 and adenosine-2O positions (2007), Nucleic Acids Res., 35, e26.
[Hall 2006] Hall, M.P.; Ho, C.K. Characterization of a Trypanosoma brucei RNA cap (guanine N-7) methyltransferase (2006), RNA, 12, 488-497.
[Schwer 2006] Schwer, B.; Shuman, S. Genetic analysis of poxvirus mRNA cap methyltransferase: suppression of conditional mutations in the stimulatory D12 subunit by second-site mutations in the catalytic D1 subunit (2006), Virology, 352, 145-156.
[Zheng 2008a] Zheng, S.; Shuman, S. Mutational analysis of vaccinia virus mRNA cap (guanine-N7) methyltransferase reveals essential contributions of the N-terminal peptide that closes over the active site (2008), RNA, 14, 2297-2304.
[Milani 2009] Milani, M.; Mastrangelo, E.; Bollati, M.; Selisko, B.; Decroly, E.; Bouvet, M.; Canard, B.; Bolognesi, M. Flaviviral methyltransferase/RNA interaction: structural basis for enzyme inhibition (2009), Antiviral Res., 83, 28-34.
[Selisko 2010] Selisko, B.; Peyrane, F.F.; Canard, B.; Alvarez, K.; Decroly, E. Biochemical characterization of the (nucleoside-2'O)-methyltransferase activity of dengue virus protein NS5 using purified capped RNA oligonucleotides (7Me)GpppAC(n) and GpppAC(n) (2010), J. Gen. Virol., 91, 112-121.
[Dong 2008] Dong, H.; Ren, S.; Zhang, B.; Zhou, Y.; Puig-Basagoiti, F.; Li, H.; Shi, P.Y. West Nile virus methyltransferase catalyzes two methylations of the viral RNA cap through a substrate-repositioning mechanism (2008), J. Virol., 82, 4295-4307.
[Cowling 2009] Cowling, V.H. Enhanced mRNA cap methylation increases cyclin D1 expression and promotes cell transformation (2009), Oncogene, 29, 930-936.
[Chen 2009] Chen, Y.; Cai, H.; Pan, J.; Xiang, N.; Tien, P.; Ahola, T.; Guo, D. Functional screen reveals SARS coronavirus nonstructural protein nsp14 as a novel cap N7 methyltransferase (2009), Proc. Natl. Acad. Sci. USA, 106, 3484-3489.
[Zheng 2008b] Zheng, S.; Shuman, S. Structure-function analysis of vaccinia virus mRNA cap (guanine-N7) methyltransferase (2008), RNA, 14, 696-705.
[Chung 2010] Chung, K.Y.; Dong, H.; Chao, A.T.; Shi, P.Y.; Lescar, J.; Lim, S.P. Higher catalytic efficiency of N-7-methylation is responsible for processive N-7 and 2-O methyltransferase activity in dengue virus (2010), Virology, 402, 52-60.
[Dong 2010] Dong, H.; Chang, D.C.; Xie, X.; Toh, Y.X.; Chung, K.Y.; Zou, G.; Lescar, J.; Lim, S.P.; Shi, P.Y. Biochemical and genetic characterization of dengue virus methyltransferase (2010), Virology, 405, 568-578.
[Zhang 2010] Zhang, X.; Wei, Y.; Ma, Y.; Hu, S.; Li, J. Identification of aromatic amino acid residues in conserved region VI of the large polymerase of vesicular stomatitis virus is essential for both guanine-N-7 and ribose 2-O methyltransferases (2010), Virology, 408, 241-252.
[Sun 2014] Sun, Y.; Wang, Z.; Tao, J.; Wang, Y; Wu, A; Yang, Z.; Wang, K.; Shi, L.; Chen, Y.; Guo, D. Yeast-based assays for the high-throughput screening of inhibitors of coronavirus RNA cap guanine-N7-methyltransferase (2014), Antiviral Res., 104, 156-164.
[Chen 2013] Chen, Y.; Tao, J.; Sun, Y.; Wu, A.; Su, C.; Gao, G.; Cai, H.; Qiu, S., Wu, Y.; Ahola, T., Guo, D. Structure-function analysis of severe acute respiratory syndrome coronavirus RNA cap guanine-N7-methyltransferase (2013), J. Virol., 87, 6296-6305.
[Thillier 2012] Thillier, Y.; Decroly, E.; Morvan, F.; Canard, B.; Vasseur, J.J.; Debart, F. Synthesis of 5' cap-0 and cap-1 RNAs using solid-phase chemistry coupled with enzymatic methylation by human (guanine-N7)-methyl transferase (2012), RNA, 18, 856-868.
[Jin 2013] Jin, X.; Chen, Y.; Sun, Y.; Zeng, C.; Wang, Y.; Tao, J.; Wu, A.; Yu, X.; Zhang, Z.; Tian, J.; Guo, D. Characterization of the guanine-N7 methyltransferase activity of coronavirus nsp14 on nucleotide GTP (2013), Virus Res., 176, 45-52.
[Aouadi 2017] Aouadi, W.; Eydoux, C.; Coutard, B.; Martin, B.; Debart, F.; Vasseur, J.J.; Contreras, J.M.; Morice, C.; Querat, G.; Jung, M.L.; Canard, B.; Guillemot, J.C.; Decroly, E. Toward the identification of viral cap-methyltransferase inhibitors by fluorescence screening assay (2017), Antiviral Res., 144, 330-339 .
[Case 2016] Case, J.B.; Ashbrook, A.W.; Dermody, T.S.; Denison, M.R. Mutagenesis of S-adenosyl-L-methionine-binding residues in coronavirus nsp14 N7-methyltransferase demonstrates differing requirements for genome translation and resistance to innate immunity (2016), J. Virol., 90, 7248-7256 .
[Trotman 2017] Trotman, J.B.; Giltmier, A.J.; Mukherjee, C.; Schoenberg, D.R. RNA guanine-7 methyltransferase catalyzes the methylation of cytoplasmically recapped RNAs (2017), Nucleic Acids Res., 45, 10726-10739 .
[Martin 2018] Martin, B.; Coutard, B.; Guez, T.; Paesen, G.C.; Canard, B.; Debart, F.; Vasseur, J.J.; Grimes, J.M.; Decroly, E. The methyltransferase domain of the Sudan ebolavirus L protein specifically targets internal adenosines of RNA substrates, in addition to the cap structure (2018), Nucleic Acids Res., 46, 7902-7912 .
[Bueren-Calabuig 2019] Bueren-Calabuig, J.A.; G Bage, M.; Cowling, V.H.; Pisliakov, A.V. Mechanism of allosteric activation of human mRNA cap methyltransferase (RNMT) by RAM insights from accelerated molecular dynamics simulations (2019), Nucleic Acids Res., 47, 8675-8692 .
[Dunn 2019] Dunn, S.; Lombardi, O.; Lukoszek, R.; Cowling, V.H. Oncogenic PIK3CA mutations increase dependency on the mRNA cap methyltransferase, RNMT, in breast cancer cells (2019), Open Biology, 9, 190052 .
[Kaur 2018] Kaur, R.; Mudgal, R.; Narwal, M.; Tomar, S. Development of an ELISA assay for screening inhibitors against divalent metal ion dependent alphavirus capping enzyme (2018), Virus Res., 256, 209-218 .